BioModels BIOMD0000000878, file MODEL1201140002_url.xml: Lenbury2001_InsulinKineticsModel_A

Organism: Homo sapiens
Publication: PMID 11226623
Annotated as: GO:0042593, DOID:9351

This a model from the article:
Modeling insulin kinetics: responses to a single oral glucose administration or ambulatory-fed conditions.
Lenbury Y, Ruktamatakul S, Amornsamarnkul S. Biosystems. 2001 Jan;59(1):15-25. 11226623 ,
Abstract:
This paper presents a nonlinear mathematical model of the glucose-insulin feedback system, which has been extended to incorporate the beta-cells' function on maintaining and regulating plasma insulin level in man. Initially, a gastrointestinal absorption term for glucose is utilized to effect the glucose absorption by the intestine and the subsequent release of glucose into the bloodstream, taking place at a given initial rate and falling off exponentially with time. An analysis of the model is carried out by the singular perturbation technique in order to derive boundary conditions on the system parameters which identify, in particular, the existence of limit cycles in our model system consistent with the oscillatory patterns often observed in clinical data. We then utilize a sinusoidal term to incorporate the temporal absorption of glucose in order to study the responses in the patients under ambulatory-fed conditions. A numerical investigation is carried out in this case to construct a bifurcation diagram to identify the ranges of parametric values for which chaotic behavior can be expected, leading to interesting biological interpretations.
This model was taken from the CellML repository and automatically converted to SBML.
The original model was: lenbury_ruktamatakul_amornsamarnkul_2001_A
The original CellML model was created by:
Catherine Lloyd
The University of Auckland
The Bioengineering Institute


Rules and equations
- d(x)/dt = z * (r_1 * y + (-r_2) * x + c_1)
- d(y)/dt = epsilon * (r_3 / z - r_4 * x + c_2)
- d(z)/dt = r_5 * (y - y_hat) * (z_hat - z) + r_6 * z * (z_hat - z) - r_7 * z

Parameters
x = 4; r_1 = 0.2; r_2 = 0.1; c_1 = 0.1; y = 0; r_3 = 0.1; r_4 = 0.1; c_2 = 0.1; z = 1; r_5 = 0.1; r_6 = 0.1; r_7 = 0.05
z_hat = 2; y_hat = 1.24; epsilon = 0.1